Text mining of the figure suggests these Homo sapiens genes: CDC37, HSF1

Caption: (A) Hsp90 and its cochaperone Sgt1 physically interact with Cyr1, keeping it in an inactive conformation, repressing morphogenesis, and maintaining the yeast form of growth. Hsp90 also binds Hsf1, repressing Hsf1 activity. Hsp90, along with its cochaperone Cdc37, maintains the stability of Cdc28, ensuring proper cell-cycle progression. The proteasome maintains protein homeostasis through regulated degradation of polyubiquitinated proteins.(B) Conditions that compromise Hsp90’s function, such as elevated temperature or inhibition of Hsp90 or the proteasome, relieve repression of Hsf1 and the cAMP-PKA pathway, inducing the heat shock response and morphogenesis, respectively. Inhibition of Hsp90 also leads to Cdc28 destabilization and degradation by the proteasome, further affecting cell-cycle progression and influencing morphogenesis via Bub2, Pho85-Pcl1-Hms1 signaling, and the mitotic exit network. The role of Hsf1 in morphogenesis upon compromise of Hsp90 is unknown (indicated by dashed lines).
Paper: Functional connections between cell cycle and proteostasis in the regulation of Candida albicans morphogenesis. Saif Hossain, et al. Cell Rep. ;34(8):108781-108781. PMC7971348, F3
Pathway figure: Hsp90 regulates C
